A compound

Properties:
  Formula: C16H22O9
  Exact mass: 358.1264
  Mol weight: 358.34

Classification:
  Dietary phytochemicals [br08012.html] > Other phytochemicals

Name of this compound: Sweroside
KEGG compound C17071

Cross-references:
  CAS: 14215-86-2
  PubChem: 96023549
  ChEBI: 80907
  KNApSAcK: C00010794
  J-GLOBAL: J37.631K
